L-threonine biosynthesis in Rhodospirillum rubrum (strain ATCC 11170 / ATH 1.1.1 / DSM 467 / LMG 4362 / NCIMB 8255 / S1)

Class: Amino-acid biosynthesis

Sub-pathway: L-threonine from L-aspartate
Step 4 of 5: Homoserine kinase, gene thrB (Rru_A3053), UniProt Q2RPU7, EC 2.7.1.39
  L-homoserine + ATP = O-phospho-L-homoserine + ADP + H(+) [RHEA:13985]
  Evidence for the pathway: by sequence model
